Reaction: hydrogencarbonate (MNXM1094693) [side 1] + 2,4-dinitrophenyl-S-glutathione (MNXM1101886) [side 1] + prostaglandin C2 (MNXM7703) [side 2] = hydrogencarbonate (MNXM1094693) [side 2] + 2,4-dinitrophenyl-S-glutathione (MNXM1101886) [side 2] + prostaglandin C2 (MNXM7703) [side 1]
Mass and charge balanced. Transport between compartments.

The same reaction in each source database:
- BiGG: Bicarbonate [extracellular] + S-glutathionyl-2-4-dinitrobenzene [extracellular] + Prostaglandin-c2 [cytosol] = Bicarbonate [cytosol] + S-glutathionyl-2-4-dinitrobenzene [cytosol] + Prostaglandin-c2 [extracellular]

Names: Resistance-Nodulation-Cell Division (RND)
EC numbers: 2.A.60.1.5
Source identifiers: BiGG r2273
MetaNetX MNXR106170
